# C1c-C2b:X-*:C1y+C6a-C2y+C6a; C1y-C2y:*-*:C1c+C2y+O7x-C2b+C2y+O7x
KEGG reaction class RC02465 (atom-type changes at the reaction centre, the different atoms and the matched atoms)

## Substrate-product pairs
- 3,5-Dichloro-2-methylmuconolactone / 3-Chloro-2-methyldienelactone

## Reactions
- 3,5-Dichloro-2-methylmuconolactone <=> 3-Chloro-2-methyldienelactone + Hydrochloric acid (R09217)

## Pathways
- Toluene degradation (rn00623)
- Microbial metabolism in diverse environments (rn01120)

## Orthologs
- chloromuconate cycloisomerase [EC:5.5.1.7] (K01860)
